# FixJ regulon

Organism: Rhizobium leguminosarum bv. viciae 3841
Source: RegPrecise 3
Regulator type: Transcription factor
Regulation mode: activator (repressor)
Size: 11 genes in 6 operons
Method: comparative genomics reconstruction; positions are relative to the first gene's start codon

Regulated operons:
Operon ccoN-ccoO-ccoQ-ccoP
  Site: TGTAACAGTTTGTAACC at -142 (score 5.7)
  ccoN (pRL90018): Cytochrome c oxidase subunit CcoN (EC 1.9.3.1)
  ccoO (pRL90017): Cytochrome c oxidase subunit CcoO (EC 1.9.3.1)
  ccoQ (pRL90016A): Cytochrome c oxidase subunit CcoQ (EC 1.9.3.1)
  ccoP (pRL90016): Cytochrome c oxidase subunit CcoP (EC 1.9.3.1)
Operon fixKf-fixLf
  Site: TGTTACGGATTGTTACA at -106 (score 5.5)
  fixKf (RL1880): Nitrogen fixation and oxygen response transcriptional regulator FixKf, Crp family
  fixLf (RL1879): Two-component oxygen-sensor histidine kinase FixLf
Operon fixJf
  Site: TGTAACAATCCGTAACA at -33 (score 5.5)
  fixJf (RL1881): Nitrogen fixation and oxygen response transcriptional regulator FixJf, LuxR family
Operon fixKf
  Site: TGTTACAAACTGTTACC at -104 (score 5.7)
  fixKf (pRL90025): Nitrogen fixation and oxygen response transcriptional regulator FixKf, Crp family
Operon fixJf
  Site: GGTAACAGTTTGTAACA at -102 (score 5.7)
  fixJf (pRL90026): Nitrogen fixation and oxygen response transcriptional regulator FixJf, LuxR family
Operon fixKf-fixLf
  Site: GGTTACAAACTGTTACA at -72 (score 5.7)
  fixKf (pRL90019): Nitrogen fixation and oxygen response transcriptional regulator FixKf, Crp family
  fixLf (pRL90020): Two-component oxygen-sensor histidine kinase FixLf

Biological process: Oxidative stress response; Nitrogen fixation
Effector: Oxygen
Regulator family: LuxR
Regulator locus tag: RL1881, pRL90026
Regulog: FixJ - Rhizobiales
